SEC23IP (Homo sapiens): relations recorded in Comparative Toxicogenomics Database
Gene-to-gene relations here were derived automatically, often by joining two papers through a shared chemical. They need not mean that one gene acts on the other.

SEC23IP has its state changed by OGA.
SEC23IP is affected by 4,4'-sulfonyldiphenol [PMID 34186270]; FR900359 [PMID 37730182]; Resveratrol [PMID 23557933]; benzo[a]pyrene diol epoxide I [PMID 19150397]; bisphenol A [PMID 34186270, 37567409]; caffeine [PMID 35688186]; copper(II) sulfate [PMID 19549813]; cyclosporin A [PMID 20106945]; doxorubicin [PMID 29803840]; enzyme inhibitor [PMID 23301498]; ethyl methanesulfonate [PMID 23649840]; formaldehyde [PMID 23649840]; hydrogen peroxide [PMID 20044591]; ivermectin [PMID 32959892]; methylparaben [PMID 31745603]; mifepristone [PMID 17584828]; nickel atom [PMID 23195993]; paracetamol [PMID 21420995, 33387578]; perfluorooctanoic acid [PMID 26879310]; silicon dioxide [PMID 25351596]; testosterone enanthate [PMID 17440010]; valproic acid [PMID 25979313].